chymotrypsinogen A (EC 3.4.21.1): catalytic mechanism

Chymotrypsin is one of the well known serine proteases found in the human digestive system, and is able to catalyse the breakdown of peptide substrates to amino acids, showing a preference for cleavage after aromatic residues such as phenylalanine. The enzyme shares significant sequence and structural homology to many mammalian serine proteases, including trypsin and elastase, as well as being part of a wider family involving proteases from diverse organisms including bacteria.
Reference protein: Chymotrypsinogen A,  (P00766) of Bos taurus (Bovine)
Reaction: peptide zwitterion (CHEBI:60466) + water (CHEBI:15377) => 2 alpha-amino acid zwitterion (CHEBI:78608)

Mechanism proposal 1 (rating 3 of 3): The general mechanism for chymotrypsin is the classic serine protease mechanism. Hydrolytic proteolysis by alpha-chymotrypsin begins with initial nucleophilic attack on the peptide bond by Ser 195, activated by deprotonation by His 57. This leads to the formation of a tetrahedral intermediate, stabilised by the amide groups of Ser 195 and Gly 193. Subsequent collapse of this intermediate, assisted by protonation of the leaving group by His 57 and Asp 102 leads to an acyl enzyme intermediate. Activation of a water molecule by His 57 and Asp 102 facilitates hydrolysis of this intermediate, resulting in the reformation of the catalytically active serine residue and the release of the product facilitated by protonation with His 57.
Step 1. 
References: Catalytic activity of the serine proteases .alpha.-chymotrypsin and .alpha.-lytic protease tagged at the active site with a (terpyridine)platinum(II) chromophore (PMID:2223778); Crystal and molecular structure of the bovine alpha-chymotrypsin-eglin c complex at 2.0 A resolution. (PMID:1583684); Structure at the active site of an acylenzyme of alpha-chymotrypsin and implications for the catalytic mechanism. An electron nuclear double resonance study. (PMID:8308029)

Catalytic residues:
- His57 (His57 in PDB 1yph chain C, CATH 2.40.10.10): electrostatic stabiliser, proton shuttle (general acid/base)
- Asp102 (Asp102 in PDB 1yph chain C, CATH 2.40.10.10): modifies pKa
- Gly193 (Gly193 in PDB 1yph chain E, CATH 2.40.10.10), main-N: electrostatic stabiliser
- Ser195 (Ser195 in PDB 1yph chain E, CATH 2.40.10.10): covalent catalysis
- Gly196 (Gly196 in PDB 1yph chain E, CATH 2.40.10.10), main-N: electrostatic stabiliser
